MNXR162164: Phospholipase D (16:0/18:2(9Z,12Z)) (phosphatidylcholine)

Reaction: 1-hexadecanoyl-2-9,12-octadecadienoyl-sn-glycerol-3-phosphate (MNXM1093527) + choline (MNXM90) = Phosphatidylcholine(16:0/18:2(9Z,12Z)) (MNXM1093722) + H2O (WATER)
Not balanced or not checked.

The same reaction in each source database:
- BiGG PLDPC_PALM_LNA_c (Phospholipase D (16:0/18:2(9Z,12Z)) (phosphatidylcholine)): Choline C5H14NO + H+ + 1-hexadecanoyl-2-9,12-octadecadienoyl-sn-glycerol-3-phosphate = H2O H2O + Phosphatidylcholine(16:0/18:2(9Z,12Z))
